Possible Homo sapiens genes, matched automatically to the figure's text: DNMT1, SDC1, TGFB2, PDK1, MTOR, ERBB4
Possible Mus musculus genes, matched automatically to the figure's text: Dnmt1, Sdc1, Tgfb2, Pdk1, Mtor, Erbb4

Caption: Mechanistic Model of HIF2α-Mediated GBM Malignancy. The model illustrates how HIF2α, under hypoxic conditions, upregulates DNMT1, which leads to miR-652-5p promoter hypermethylation and subsequent inhibition of miR-652-5p expression. Reduced miR-652-5p levels increase SDC1 and TGFβ2 expression, promoting MMP9 activity and sSDC1 generation. TGFβ2 is secreted via exosomes under the control of SDC1 and binds to extracellular matrix components. SDC1 and TGFβ2 interact, possibly through the HS chains of SDC1, to activate pERBB4 and the PI3K-AKT pathway, driving GBM cell proliferation, migration, and invasion through autocrine and paracrine signalling mechanisms
Paper: miR-652-5p promoter hypermethylation enhances glioblastoma malignancy through the SDC1/TGFβ2/pERBB4 complex via HIF2α-mediated regulation under hypoxia. Pan Wang, et al. Cancer Cell Int. 2026;26(NA). PMC12831252, F7
Pathway figure: Mechanistic Model of HIF2Alpha-Mediated GBM Malignancy
